Pathway figure: Revised saxitoxin biosynthesis pathway in A
Paper: Transcriptomic Profile and Sexual Reproduction-Relevant Genes of Alexandrium minutum in Response to Nutritional Deficiency. Fan-Qiang Meng, et al. Front Microbiol. 2019;10:2629. PMC6877688, F7

Caption: Revised saxitoxin biosynthesis pathway in A. minutum [cited by Kellmann et al. ()]. The sxt genes identified in this study are indicated in circles, and those not identified in this study are indicated in red letters. Sxt genes identified for the first time in dinoflagellates are labeled in red circles. Two types of sxtA genes are indicated in bold circles.
